Med6 (MGI:MGI:1917042)
Organism: Mus musculus
Type: Gene Ontology causal activity model

Annotated activities:
- Med6 has DNA binding [PMID 18722179]
- Med6 acts causally upstream of or within stem cell population maintenance (acts on population of epiblast cell) [PMID 20720539]
- Med6 acts causally upstream of or within positive regulation of transcription by RNA polymerase II [GO_REF:0000008]
- Med6 has protein binding; input Tprg1l [PMID 11591653]
- Med6 has transcription coactivator activity [GO_REF:0000008]
Other statements:
- Med6 (located in nucleus) [PMID 18722179]
- Med6 (part of mediator complex) [GO_REF:0000008]
- Med6 (part of mediator complex) [PMID 20508642]